One subsystem of iSBO_1134, a genome-scale metabolic model of Shigella boydii Sb227: 7 reactions and 8 genes.

- Acetyl-CoA + Glyoxylate + H2O -> CoA + H+ + L-Malate in the cytosol. Malate synthase (EC 2.3.3.9), encoded by aceB [SBO_4034]. Rhea 18181, 18182; KEGG R00472; MetaNetX MNXR101347.
- L-Malate + NAD+ -> CO2 + NADH + Pyruvate in the cytosol. Malic enzyme (NAD) (EC 1.1.1.38, 1.1.1.39), encoded by sfcA [SBO_1578]. Rhea 12655, 12654; KEGG R00214; MetaNetX MNXR101446.
- L-Malate + NADP+ -> CO2 + NADPH + Pyruvate in the cytosol. Malic enzyme (NADP) (EC 1.1.1.40), encoded by SBO_2478. Rhea 18255, 18256; KEGG R00216; MetaNetX MNXR101443.
- H2O + Diphosphate -> H+ + 2 Phosphate in the cytosol. Inorganic diphosphatase (EC 3.6.1.1), encoded by surE [SBO_2776] or ppa [SBO_4219] or ppx [SBO_2523]. Rhea 24577, 24576; KEGG R00004; MetaNetX MNXR100808.
- H2O + Inorganic triphosphate -> H+ + Phosphate + Diphosphate in the cytosol. Inorganic triphosphatase (EC 3.6.1.25), encoded by ppx [SBO_2523] or surE [SBO_2776]. Rhea 14158, 14160; KEGG R00138; MetaNetX MNXR103069.
- CO2 + H2O + Phosphoenolpyruvate -> H+ + Oxaloacetate + Phosphate in the cytosol. Phosphoenolpyruvate carboxylase (EC 4.1.1.31), encoded by ppc [SBO_3975]. Rhea 23073, 23072; KEGG R00345; MetaNetX MNXR103096.
- ATP + Oxaloacetate -> ADP + CO2 + Phosphoenolpyruvate in the cytosol. Phosphoenolpyruvate carboxykinase (EC 4.1.1.49), encoded by pckA [SBO_3390]. Rhea 18620, 18618; KEGG R00341; MetaNetX MNXR103099.

Genes: aceB, sfcA, SBO_2478, surE, ppa, ppx, ppc, pckA

Subsystem: Anaplerotic Reactions